iSF_1195: Lipopolysaccharide Biosynthesis Recycling
Organism: Shigella flexneri 2a str. 301
2 reactions and 6 genes.

reaction | equation | compartment | EC | gene rule | PMID
ENLIPIDAt2ex: Phosphoethanolamine lipid IVa transport via vector periplasm to extracellular | 1' Phosphoethanolamin lipidIVa [periplasm] -> Periplasmic lipid A binding protein [periplasm] + 1' Phosphoethanolamin lipidIVa [extracellular space] | several | - | imp and rlpB | -
ENLIPIDAt1ex: Phosphoethanolamine lipid IVa transport via vector periplasm to extracellular | Periplasmic lipid A binding protein + 1' Phosphoethanolamin lipidIVa -> 1' Phosphoethanolamin lipidIVa | periplasm | - | (yhbG and yjgP and yjgQ) or (yhbG and yjgP and yjgQ and yrbK) | -